Regulon: PhrR regulon
Organism: Vibrio shilonii AK1
Source: RegPrecise 3
Regulator type: Transcription factor
Regulation mode: repressor
Size: 12 genes in 2 operons
Method: comparative genomics reconstruction; positions are relative to the first gene's start codon
Biological process: Light-dependent DNA repair
Effector: Heat shock; Adenosylcobalamin
Regulator family: MerR
Regulator locus tag: VSAK1_17992
Regulog: PhrR - Vibrionales

Regulated operons:
Operon COG3272-phrR-phr-ykuD
  Site: TGTACAAGATAGAATTTTGTATC at -78 (score 5.6)
  COG3272 (VSAK1_17997): COG1683: Uncharacterized conserved protein / COG3272: Hypothetical protein YbgA
  phrR (VSAK1_17992): Transcriptional regulator, MerR family, associated with photolyase
  phr (VSAK1_17987): Deoxyribodipyrimidine photolyase (EC 4.1.99.3)
  ykuD (VSAK1_17982): L,D-transpeptidase catalytic domain
Operon PF07366-PF00106-PF01593-PF07103-PF02353-PF11086-FIG026291-FIG002577
  Site: TATACAAAAAGTTGTACTTTCCA at -95 (score 4.6)
  PF07366 (VSAK1_00115): Protein of unknown function DUF1486
  PF00106 (VSAK1_00120): Oxidoreductase, short-chain dehydrogenase/reductase family (EC 1.1.1.-)
  PF01593 (VSAK1_00125): Flavin containing amine oxidoreductase
  PF07103 (VSAK1_00130): Protein of unknown function DUF1365
  PF02353 (VSAK1_00135): S-adenosyl-L-methionine dependent methyltransferase, similar to cyclopropane-fatty-acyl-phospholipid synthase
  PF11086 (VSAK1_00140): Protein of unknown function DUF2878
  FIG026291 (VSAK1_00145): FIG026291: Hypothetical periplasmic protein
  FIG002577 (VSAK1_00150): FIG002577: Putative lipoprotein precursor
